maackiain conjugates interconversion

Organisms with evidence: not recorded in this copy
Source: MetaCyc

Identifier: PWY-2701
Pathway class: Isoflavonoid Phytoalexin Biosynthesis; Isoflavonoid Biosynthesis; Metabolite Interconversion
Linked pathways: (-)-maackiain -> (-)-maackiain biosynthesis
Expected taxonomic range: Fabaceae
Expected taxonomic range: Fabaceae

Steps:
1. (-)-maackiain-3-O-glucoside + malonyl-CoA => (-)-maackiain-3-O-glucoside-6''-malonate + coenzyme A (EC 2.3.1.115; RXN-4320)
   enzyme: isoflavone-7-O-glucoside-6''-O-malonyltransferase, gene not recorded
   follows step 2, 4
2. (-)-maackiain-3-O-glucoside-6''-malonate + H2O => H+ + malonate + (-)-maackiain-3-O-glucoside (RXN-4321)
   enzyme: isoflavone-7-O-glucoside-6''-O-malonate malonylesterase, gene not recorded; activated by succinate, (S)-malate, D-threo-isocitrate, citrate; inhibited by Hg2+, p-hydroxymercuribenzoate
3. (-)-maackiain-3-O-glucoside + H2O => (-)-maackiain + D-glucopyranose (RXN-4322)
   enzyme: (-)-maackiain-3-O-glucoside β-glucosidase, gene not recorded (protein isoflavone-7-O-glucoside β-glucosidase); inhibited by Hg2+
   follows step 4
4. UDP-α-D-glucose + (-)-maackiain => H+ + (-)-maackiain-3-O-glucoside + UDP (EC 2.4.1.170; RXN-4319)
   enzyme: isoflavone-7-O-glucosyltransferase, gene not recorded
